M1 receptor
Class: G protein-coupled receptor
Family: Acetylcholine receptors (muscarinic)
Genes: human CHRM1; mouse Chrm1; rat Chrm1

Ligands:
- Endogenous: acetylcholine (agonist, full agonist; pKi 4.3-4.9; human; PMID 9224827, 23798605)
- Endogenous: acetylcholine (agonist, full agonist; pKi 5.0; rat; PMID 12235229)
- Approved drug: bethanechol (agonist, full agonist; pKi 4.0; human; PMID 7620715, 9224827)
- Approved drug: bethanechol (agonist, full agonist; pKi 3.7; rat; PMID 2537406)
- Approved drug: carbachol (agonist, full agonist; pKi 3.9; rat; PMID 12235229)
- Approved drug: carbachol (agonist, full agonist; pKi 3.2-5.3; human; PMID 9224827, 9614217, 10323594)
- Approved drug: cevimeline (agonist; pKi 5.3; human; PMID 9399977)
- Approved drug: methacholine (agonist; pEC50 6.4; rat; PMID 7620715, 9622546)
- Approved drug: pilocarpine (agonist, partial agonist; pKi 5.1; human; PMID 7620715, 9224827)
- Approved drug: pilocarpine (agonist, partial agonist; pKi 4.9; rat; PMID 2537406)
- Approved drug: xanomeline (agonist, partial agonist; pKi 6.7-7.9; human; PMID 9884068, 9614217, 10323594, 36782010)
- Approved drug: clozapine (allosteric modulator, positive; pIC50 7.9; human; PMID 14595031)
- Approved drug: clozapine (allosteric modulator, positive; pIC50 7.7; rat; PMID 16959945)
- Approved drug: tacrine (allosteric modulator, negative; pIC50 5.7; mouse; PMID 1552502)
- Approved drug: N-methyl scopolamine (antagonist; pKi 9.9; human; PMID 16439611)
- Approved drug: aclidinium (antagonist, non-selective; pIC50 10.1-10.2; human; PMID 19653626, 21036042)
- Approved drug: amitriptyline (antagonist; pKi 7.8; human; PMID 8100134)
- Approved drug: atropine (antagonist; pKi 9.0-9.7; rat; PMID 12235229, 1325587, 2704370)
- Approved drug: atropine (antagonist; pKi 8.5-9.6; human; PMID 3443095, 9614217, 12049493, 16439611, 11303071, 9029489)
- Approved drug: benzatropine (antagonist; pKi 9.0; rat; PMID 7562926)
- Approved drug: biperiden (antagonist, non-selective; pKd 9.3; human; PMID 1346637)
- Approved drug: darifenacin (antagonist; pKi 8.9-9.1; human; PMID 11303071, 20590605, 9671109)
- Approved drug: dicyclomine (antagonist; pKi 9.1; human)
- Approved drug: dosulepin (antagonist; pKi 7.7; human; PMID 8100134)
- Approved drug: droxidopa (antagonist; pKi 7.1; human; PMID 27085897)
- Approved drug: ethopropazine (antagonist, selective; pKi 8.5; rat; PMID 2904117)
- Approved drug: glycopyrrolate (antagonist; pIC50 9.6-10.1; human; PMID 21036043, 22854200)
- Approved drug: ipratropium (antagonist; pKi 9.3-9.8; human; PMID 11303071, 19653626)
- Approved drug: oxybutynin (antagonist; pKi 8.6; human; PMID 22243489, 20590605)
- Approved drug: oxybutynin (antagonist, non-selective; pKi 8.2; rat; PMID 16220976)
- Approved drug: pirenzepine (antagonist; pKi 7.8-7.9; rat; PMID 1325587, 2704370)
- Approved drug: pirenzepine (antagonist, selective; pKi 7.6-8.3; human; PMID 12049493, 2704370, 7925952, 1994002, 9113359, 2043926)
- Approved drug: propantheline (antagonist; pKi 9.7; human; PMID 12049493)
- Approved drug: revefenacin (antagonist; pKi 9.4; human; PMID 29736245)
- Approved drug: scopolamine (antagonist; pKi 9.0; human; PMID 12049493, 27085897)
- Approved drug: solifenacin (antagonist; pIC50 7.2; human; PMID 21524581)
- Approved drug: solifenacin (antagonist, non-selective; pKi 7.6; human; PMID 12122494, 20590605)
- Approved drug: solifenacin (antagonist, non-selective; pKi 8.0; rat; PMID 16220976)
- Approved drug: tiotropium (antagonist, non-selective; pKi 9.6-10.7; human; PMID 19653626, 8441333, 22854200, 21036042)
- Approved drug: tolterodine (antagonist, non-selective; pKi 8.4-8.5; human; PMID 20590605, 9671109)
- Approved drug: trihexyphenidyl (antagonist; pKi 8.9; human)
- Approved drug: umeclidinium (antagonist, non-selective; pKi 9.8; human; PMID 19317446, 23435542)
- (±)YM796 (agonist, partial agonist; pKi 4.1-4.7; human; PMID 1310135)
- (+)-aceclidine (agonist, full agonist; pEC50 5.4; human; PMID 8968358)
- (-)-YM796 (agonist, partial agonist; pKi 4.3-4.8; human; PMID 1310135)
- (-)-aceclidine (agonist, partial agonist; pEC50 5.0; human; PMID 8968358)
- AC-42 (agonist, full agonist; pKi 6.2; human; PMID 16207821)
- AZD6088 (agonist, partial agonist; pEC50 8.3; human)
- LY593093 (agonist, partial agonist; pKi 6.2; human; PMID 21558436)
- McN-A-343 (agonist, partial agonist; pKi 5.1; rat; PMID 2537406)
- McN-A-343 (agonist, partial agonist; pKi 4.8-5.2; human; PMID 7620715)
- NNC 11-1314 (agonist, full agonist; pKi 7.4; human; PMID 11504829)
- NNC 11-1585 (agonist, full agonist; pKi 9.9; human; PMID 11504829)
- NNC 11-1607 (agonist, full agonist; pKi 8.6; human; PMID 11504829)
- SPP1 (agonist, selective; PMID 30276808)
- [11C]butylthio-TZTP (agonist, full agonist; human; PMID 8835881)
- [11C]xanomeline (agonist, full agonist; human; PMID 8835881)
- [3H]acetylcholine (agonist; human)
- [3H]iperoxo (agonist; pKd 8.7; human; PMID 24863257)
- arecaidine propargyl ester (agonist, full agonist; pKi 6.4; human; PMID 9224827)
- arecoline (agonist, full agonist; pKi 5.7; human; PMID 7620715, 9224827, 32717485)
- arecoline (agonist, partial agonist; pKi 5.3; rat; PMID 2537406)
- furtrethonium (agonist, full agonist; pKi 4.1; human; PMID 9224827)
- iperoxo (agonist; human; PMID 24863257)
- methylfurmethide (agonist, full agonist; pKi 4.6; human; PMID 9224827)
- milameline (agonist, partial agonist; pKi 4.8; human; PMID 10323594)
- oxotremorine (agonist, partial agonist; pKi 6.0; rat; PMID 2537406)
- oxotremorine (agonist, partial agonist; pKi 5.5; human; PMID 7620715, 9224827)
- oxotremorine-M (agonist, full agonist; pKi 5.1; human; PMID 9224827)
- oxotremorine-M (agonist, full agonist; pKi 5.6; rat; PMID 2537406)
- pentylthio-TZTP (agonist, full agonist; pKi 8.6; human; PMID 9224827)
- sabcomeline (agonist, partial agonist; pKi 6.7; human; PMID 10323594)
- N-benzyl brucine (allosteric modulator, negative; pKd 4.4; human; PMID 9495826)
- N-desmethylclozapine (allosteric modulator, positive; pIC50 7.3; human; PMID 14595031)
- N-desmethylclozapine (allosteric modulator, positive; pIC50 6.8; rat; PMID 16959945)
- AC-260584 (allosteric modulator, positive; pIC50 5.9; rat; PMID 16959945)
- AC-42 (allosteric modulator, negative; pKi 6.2; human; PMID 16207821)
- BQCA (allosteric modulator, positive; pKB 4.0-4.8; human; PMID 19717450, 22086918, 24443568, 25326383)
- Gö 7874 (allosteric modulator, negative; pKd 5.8; human; PMID 10860942)
- K-252a (allosteric modulator, positive; pKd 5.1; human; PMID 10860942)
- KT 5720 (allosteric modulator, positive; pKd 6.4; human; PMID 10860942)
- KT 5823 (allosteric modulator, positive; pKd 5.7; human; PMID 10860942)
- MIPS1780 (allosteric modulator, positive; human; PMID 32851779, 29777683)
- MK-7622 (allosteric modulator, positive; human; PMID 30034595)
- ML169 (allosteric modulator, positive; pEC50 5.9; human; PMID 23173069)
- N-chloromethyl-brucine (allosteric modulator, negative; pKd 4.1; human; PMID 9495826)
- PF-06767832 (allosteric modulator, positive, selective; pEC50 7.2; human; PMID 27275946, 29777683, 34962108)
- T440 (allosteric modulator, positive; pEC50 8.2; rat; PMID 32337809)
- T440 (allosteric modulator, positive; pEC50 8.2; human; PMID 32337809)
- T532 (allosteric modulator, positive; pEC50 8.0-8.1; human; PMID 31374156)
- TAK-071 (allosteric modulator, positive; human; PMID 30089885, 30856192)
- T‐495 (allosteric modulator, positive; human; PMID 31990455)
- VU0029767 (allosteric modulator, positive; human; PMID 19047481)
- VU0090157 (allosteric modulator, positive; human; PMID 19047481)
- VU0119498 (allosteric modulator, positive; pEC50 5.2; human; PMID 19438238)
- VU0467319 (allosteric modulator, positive; human; PMID 39660766)
- VU0486846 (allosteric modulator, agonist; pEC50 5.4; human; PMID 29701957)
- VU0486846 (allosteric modulator, positive; pEC50 6.5; human; PMID 29701957, 29754948)
- WIN 51,708 (allosteric modulator, negative; pKd 5.8; human; PMID 12435818)
- WIN 62,577 (allosteric modulator, negative; pKd 5.5; human; PMID 12435818)
- alcuronium (allosteric modulator, negative; pKd 5.0; human; PMID 9224827)
- benzoquinazolinone 12 (allosteric modulator, positive; pKB 6.6; human; PMID 25326383)
- brucine (allosteric modulator, neutral; pKd 4.5; human; PMID 9495826)
- brucine (allosteric modulator, positive; pKd 4.5-5.8; human; PMID 10101037, 9224827, 9495826)
- brucine N-oxide (allosteric modulator, neutral; pKd 3.2; human; PMID 9495826)
- brucine N-oxide (allosteric modulator, positive; pKd 3.2; human; PMID 9495826)
- muscarinic toxin 7 (allosteric modulator, negative; pKi 11.0-11.1; human; PMID 16439611, 10799315, 11015294)
- staurosporine (allosteric modulator, positive; pKd 5.9; human; PMID 10860942)
- strychnine (allosteric modulator, negative; pKd 4.9; human; PMID 7651370)
- strychnine (allosteric modulator, neutral; pKd 4.9-5.0; human; PMID 7651370, 9224827)
- thiochrome (allosteric modulator, neutral; pKd 4.1; human; PMID 14722259)
- vinburnine (allosteric modulator, neutral; pKd 5.1; human; PMID 9224827)
- vincamine (allosteric modulator, neutral; pKd 4.8; human; PMID 9224827)
- (S)-dimetindene (antagonist; pKi 6.7; human; PMID 12593665)
- 4-DAMP (antagonist; pKi 9.3; human; PMID 1994002)
- 4-DAMP (antagonist; pKi 8.9; rat; PMID 1325587)
- p-F-HHSiD (antagonist; pKi 7.1-7.8; human; PMID 12049493, 8759038)
- AFDX384 (antagonist, selective; pKi 7.5; human; PMID 1994002)
- AQ-RA 741 (antagonist, non-selective; pKi 7.2-7.5; human; PMID 1994002, 9671109)
- Alexa-488-telenzepine (antagonist; pKd 9.3; human; PMID 20133736)
- BODIPY-pirenzepine (antagonist; pKi 7.0; human; PMID 19451648)
- Cy3B-telenzepine (antagonist; pKd 10.5; human; PMID 20133736)
- ML381 (antagonist, non-selective; pKi 5.0; human; PMID 24692176)
- VU0255035 (antagonist, selective; pKi 7.8; human; PMID 19407080)
- [18F](R,R)-quinuclidinyl-4-fluoromethyl-benzilate (antagonist; rat; PMID 9313861)
- [3H](+)telenzepine (antagonist; pKi 9.4; rat; PMID 2704371)
- [3H]N-methyl scopolamine (antagonist; pKd 9.7; rat; PMID 7687290, 12235229)
- [3H]N-methyl scopolamine (antagonist; pKd 9.4-10.3; human; PMID 7651370, 9224827, 9614217, 16675658, 7925952, 11303071, 16369696, 9846649, 11578621)
- [3H]QNB (antagonist; pKd 10.6-10.8; human; PMID 3443095, 7562472)
- [3H]darifenacin (antagonist, selective; pKd 8.8; human; PMID 9029489)
- [3H]pirenzepine (antagonist, selective; pKd 7.9; human; PMID 6546354, 18957051, 29515448, 32079174)
- [3H]pirenzepine (antagonist, non-selective; pKd 7.7-7.9; rat; PMID 2704371, 7350532)
- guanylpirenzepine (antagonist, selective; pKi 7.3-7.6; rat; PMID 8813552, 10323493)
- hexahydrodifenidol (antagonist; pKi 8.0; rat; PMID 2704370)
- hexahydrosiladifenidol (antagonist; pKi 7.7; human; PMID 8759038)
- hexahydrosiladifenidol (antagonist; pKi 7.4-7.9; rat; PMID 1325587, 2704370)
- hexocyclium (antagonist; pKi 8.6; rat; PMID 2704370)
- himbacine (antagonist; pKi 6.7-7.1; human; PMID 7925952, 1331410, 1994002)
- lithocholylcholine (antagonist; pKi 5.6; rat; PMID 12235229)
- methoctramine (antagonist; pKi 6.6-7.3; human; PMID 8759038, 9029489, 1994002, 9113359)
- methoctramine (antagonist; pKi 7.8; rat; PMID 2704370)
- muscarinic toxin 1 (antagonist; pKi 7.3-7.6; human; PMID 12512959, 16439611)
- muscarinic toxin 2 (antagonist; pKi 6.4; human; PMID 12512959)
- muscarinic toxin 3 (antagonist, non-selective; pKi 7.1; human; PMID 7925952)
- otenzepad (antagonist; pKi 5.9-6.3; rat; PMID 1325587, 2704370)
- otenzepad (antagonist; pKd 6.2; human; PMID 8759038)
- silahexocyclium (antagonist; pKi 8.7; rat; PMID 2704370)
- tripitramine (antagonist, non-selective; pKi 8.8; human; PMID 7805774)